Subunit: GOT2
Organism: Homo sapiens

Complexes listed under this subunit:
GOT2 x4 [PDB; PDB:5ax8, PDB:8skr]